Cell Cycle Regulation and DNA Damage Response Networks in Diffuse- and Intestinal-Type Gastric Cancer
Cell Cycle Regulation and DNA Damage Response Networks in Diffuse- and Intestinal-Type Gastric Cancer. Shihori Tanabe, et al. Cancers (Basel). 2021 Nov;13(22):5786. PMC8616335, F2

Cell cycle control of chromosomal replication was activated in intestinal-type GC. (a) Gene expression and pathway activity predictions in diffuse-type GC are shown. (b) Gene expression and pathway activity predictions in intestinal-type GC are shown. The genes whose expression was altered in diffuse- and intestinal-type GC are shown in pink (upregulated) or green (downregulated). Predicted activation and inhibition are shown in orange and blue, respectively.
